ebselen
Oryctolagus cuniculus, Comparative Toxicogenomics Database, MeSH C042986

Ebselen results in decreased activity of protein:
- ALOX15 (PMID 7590103)

Ebselen affects the expression of protein:
- HSPB1 (PMID 17345791)
